N-acetylglutamylphosphate reductase (Probable N-acetyl-gamma-glutamyl-phosphate reductase, chloroplastic, At2g19940, UniProt Q93Z70)

Organism: Arabidopsis thaliana
EC: 1.2.1.38

Reactions catalysed:
N-Acetyl-L-glutamyl 5-phosphate + NADPH + Hydrogen Ion => N-Acetyl-L-glutamate 5-semialdehyde + Phosphate + NADP